Category: Purkinje neurons
Organism: Homo sapiens
Source: PanglaoDB, cell type

Members (60):
1. ABAT, ADGRB1, ATP2B2, CACNA2D2, CACNG2, CALB1, CAMK2A, CBLN1, CD3G, CERK, CLSTN3, CNPY1, CNTNAP2, CPLX1, DLG4, DLGAP1, GABRA1, GAD1, GAD2, GNG4, GPSM1, GRIA3, GRID2, GRIN1, HCN1, HDAC6, HIVEP2, ITPR3, KCNA2, KCNMA1, MRPS35, NKAIN4, NRIP3, OMP, P28651, PCBP3, PCP4, PCP4L1, PDE1A, PDE1B, PDE5A, PDE9A, PENK, PKP4, PPM1E, PRKCA, PRKG1, PVALB, SHANK2, SHISA8
2. SLC12A5, SLC1A6, SLC22A15, SLC24A2, SLC24A3, SLC32A1, SYNPR, SYT2, TH, TSHZ1